Organism: Homo sapiens
Source: CPAD, pathway category

Members (38):
ALDH1A3, ANXA2, BCL10, BDNF, CAMP, CMTM3, CUEDC2, CXCL8, EBI3, EGFR, FZD2, G6PD, GKN2, GPBAR1, HAVCR1, HES1, HIC1, HNRNPA2B1, IFNAR1, IFNB1, IL13RA2, IL17A, IL22, IL27, IL6, KDM4B, LEPR, MFHAS1, MSI2, NANOG, PHACTR4, PIM3, SIRT6, SLC39A4, SMC4, SOCS1, STAT3, SUSD6

Category: Jak-STAT signaling pathway